MNXR146027: Phosphatidylinositol-3-phosphate 3-phosphatase, nuclear

Reaction: 1-phosphatidyl-1D-myo-inositol 3-phosphate(3-) (MNXM726047) + H2O (WATER) = 1-phosphatidyl-1D-myo-inositol(1-) (MNXM730338) + phosphate (MNXM9)
Not balanced or not checked.
Compounds:
- 1-phosphatidyl-1D-myo-inositol 3-phosphate(3-) (MNXM726047; biggM:pail3p_cho)
- H2O (WATER; mnx:WATER), H2O, charge 0, SMILES [H]O[H]
- 1-phosphatidyl-1D-myo-inositol(1-) (MNXM730338; biggM:pail_cho)
- phosphate (MNXM9; chebi:43474), HO4P, charge -2, SMILES [H]OP(=O)([O-])[O-]
EC numbers: 3.1.3.64 (phosphatidylinositol-3-phosphatase); 3.1.3.67 (phosphatidylinositol-3,4,5-trisphosphate 3-phosphatase)

The same reaction in each source database:
- BiGG PI3P3Pn_cho (Phosphatidylinositol-3-phosphate 3-phosphatase, nuclear): Phosphate + 1-phosphatidyl-1D-myo-inositol(1-) = H2O H2O + 1-phosphatidyl-1D-myo-inositol 3-phosphate(3-)
- BiGG PI3PP_cho (Phosphatidylinositol-3-phosphate 3-phosphatase): Phosphate + 1-phosphatidyl-1D-myo-inositol(1-) = H2O H2O + 1-phosphatidyl-1D-myo-inositol 3-phosphate(3-)
